Lss, lanosterol synthase (2,3-oxidosqualene-lanosterol cyclase) (Rattus norvegicus)

Lipid-related gene in the LIPID MAPS Proteome Database (LMP012763). Gene ID 81681. UniProt P48450.

Alternate names: lanosterol synthase; OSC; oxidosqualene--lanosterol cyclase; 2,3-epoxysqualene--lanosterol cyclase; 2,3-oxidosqualene: lanosterol cyclase;
Map Location: 20p12
EC Number: 5.4.99.7
Summary: enzyme that catalyzes the cyclization of (S)-2,3 oxidosqualene to lanosterol [RGD, Feb 2006]
Catalytic Activity: (3S)-2,3-epoxy-2,3-dihydrosqualene = lanosterol
Disruption Phenotype: Hypomorphic mutations in this gene and the Fdft1 gene were identified, as well as a null mutation in this gene. Cataract onset is associated with the specific combination of Lss and Fdft1 mutant alleles that decrease cholesterol levels in cataractous lenses to about 57% of normal. Cholesterol insufficiency may cause the deficient proliferation of lens epithelial cells in Shumiya cataract rats, resulting in the loss of homeostatic epithelial cell control of the underlying fiber cells and ultimately cataractogenesis
Function: Catalyzes the cyclization of (S)-2,3 oxidosqualene to lanosterol, a reaction that forms the sterol nucleus
Pathway: Terpene metabolism; lanosterol biosynthesis; lanosterol from farnesyl diphosphate: step 3/3.
Similarity: Belongs to the terpene cyclase/mutase family
Similarity: Contains 4 PFTB repeats
Subcellular Location: Endoplasmic reticulum membrane {ECO:0000250}; Peripheral membrane protein .
Subunit: Monomer
KEGG pathways: Cholesterol biosynthesis, squalene 2,3-epoxide => cholesterol; Metabolic pathways; Steroid biosynthesis
GO function: lanosterol synthase activity (IDA)
GO process: cholesterol biosynthetic process (IDA); sterol metabolic process (IMP)
GO component: endoplasmic reticulum (IEA); intracellular membrane-bounded organelle (IDA); membrane (IEA)
Domains: Prenyltransferase/squalene oxidase; Squalene cyclase; Terpene synthase, conserved site; Terpenoid cyclases/protein prenyltransferase alpha-alpha toroid